MNXR109522: trans-3-chloroacrylic acid chlorohydrolase

Reaction: 3-oxopropanoate + 2 H(+) + chloride = trans-3-Chloroacrylic acid + H2O
Mass and charge balanced.
Compounds:
- 3-oxopropanoate (MNXM1368841; chebi:33190), C3H3O3, charge -1, SMILES O=CCC(=O)[O-]
- H(+) (MNXM1; mnx:PROTON), H, charge 1, SMILES [H+]
- chloride (MNXM735978; chebi:17996), Cl, charge -1, SMILES [Cl-]
- trans-3-Chloroacrylic acid (MNXM738792; keggC:C06614), C3H3ClO2, charge 0, SMILES O=C(O)/C=C/Cl
- H2O (WATER; mnx:WATER), H2O, charge 0, SMILES [H]O[H]
EC numbers: 3.8.1; 3.8.1.-

The same reaction in each source database:
- KEGG R05371 (trans-3-chloroacrylic acid chlorohydrolase): trans-3-Chloroacrylic acid + H2O <=> Hydrochloric acid + 3-Oxopropanoate
- SABIO-RK 4977: H2O + trans-3-Chloroacrylic acid = 3-Oxopropanoate + HCl
- ModelSEED rxn06906 (trans-3-chloroacrylic acid chlorohydrolase; R05371): H2O + trans-3-Chloroacrylic acid = H+ + Cl- + 3-Oxopropanoate
